# N-acetyl-beta-D-galactosaminyl-(1->4)-[N-acetyl-alpha-neuraminosyl-(2->3)]-beta-D-galactosyl-(1->3)-N-acetyl-beta-D-galactosaminyl-(1->4)-[alpha-N-glycoloylneuraminosyl-(2->3)]-beta-D-galactosyl-(1->4)-beta-D-glucosyl-(11')-ceramide(2-)

SwissLipids class SLM:000782021.
Parent class: Ganglioside
Formula: C60H95N5O45R2
SMILES: [C@@]1(O[C@H]2[C@H]([C@H](O[C@H]([C@@H]2O)O[C@@H]3[C@H](O[C@@H](OC[C@@H]([C@@H](*)O)NC(=O)*)[C@@H]([C@H]3O)O)CO)CO)O[C@H]4[C@@H]([C@H]([C@@H](O)[C@H](O4)CO)O[C@@H]5O[C@@H]([C@@H]([C@@H]([C@H]5O)O[C@]6(O[C@]([C@@H]([C@H](C6)O)NC(C)=O)([C@@H]([C@@H](CO)O)O)[H])C([O-])=O)O[C@H]7[C@@H]([C@H]([C@@H](O)[C@H](O7)CO)O)NC(C)=O)CO)NC(C)=O)(O[C@]([C@H](NC(=O)CO)[C@H](C1)O)([C@@H]([C@H](O)CO)O)[H])C([O-])=O
ChEBI: CHEBI:142013
Subclasses: Ganglioside GalNAc-GD1a(NeuAc/NeuGc)(d18:1(4E)); Ganglioside GalNAc-GD1a(NeuAc/NeuGc)(d18:0); Ganglioside GalNAc-GD1a(NeuAc/NeuGc)(t18:0); Ganglioside GalNAc-GD1a(NeuAc/NeuGc)(d20:0); Ganglioside GalNAc-GD1a(NeuAc/NeuGc)(d20:1(4E))